Relations of Homo sapiens CLVS1 in Comparative Toxicogenomics Database, through Pathway Commons
Pathway Commons computed the links between genes from records about chemicals. Many just mean that two genes share a chemical or a treatment in the cited papers.

CLVS1 has its expression controlled by NOG [PMID 27188386].
CLVS1 is affected by FR900359 [PMID 37730182]; aflatoxin B1 [PMID 27153756]; benzo[a]pyrene [PMID 22316170, 27901495, 30157460]; bis(2-ethylhexyl) phthalate [PMID 31163220]; bisphenol F [PMID 31601247]; dorsomorphin [PMID 27188386]; fulvestrant [PMID 31601247]; perfluorohexanesulfonic acid [PMID 25812627]; perfluorooctane-1-sulfonic acid [PMID 25812627]; sodium arsenite [PMID 34032870]; valproic acid [PMID 26272509, 27188386, 29154799].